EC 1.14.14.152: beta-amyrin 11-oxidase (BRENDA)

Protein:
- Glycyrrhiza uralensis [Seki 2008]
- CYP88D6 (B5BSX1) (Glycyrrhiza shiheziensis); Glycyrrhiza uralensis [Istiandari 2021]

Natural substrates and products:
- cytochrome P450 monooxygenases (CYPs) require the electrons that are transferred by NADPH-cytochrome P450 reductase (CPR). Plants possess two main CPR classes, class I and class II. CPR classes I and II are responsible for primary and specialized (secondary) metabolism, respectively; Glycyrrhiza uralensis [Istiandari 2021]
- 11alpha-hydroxy-beta-amyrin + [reduced NADPH-hemoprotein reductase] + O2 -> 11-oxo-beta-amyrin + [oxidized NADPH-hemoprotein reductase] + 2 H2O; Glycyrrhiza uralensis [Istiandari 2021]
- beta-amyrin + 2 [reduced NADPH-hemoprotein reductase] + 2 O2 -> 11-oxo-beta-amyrin + 2 [oxidized NADPH-hemoprotein reductase] + 3 H2O (overall reaction); Glycyrrhiza uralensis [Istiandari 2021]
- beta-amyrin + [reduced NADPH-hemoprotein reductase] + O2 -> 11alpha-hydroxy-beta-amyrin + [oxidized NADPH-hemoprotein reductase] + H2O; Glycyrrhiza uralensis [Istiandari 2021]

Substrates and products:
- 30-hydroxy-beta-amyrin + [reduced NADPH-hemoprotein reductase] + O2 -> 11-deoxoglycyrrhetinic acid + [oxidized NADPH-hemoprotein reductase] + H2O; Glycyrrhiza uralensis [Seki 2008]
- beta-amyrin + [reduced NADPH-hemoprotein reductase] + O2 -> 11-oxo-beta-amyrin + [oxidized NADPH-hemoprotein reductase] + H2O (two-step oxidation at C-11 with 11alpha-hydroxy-beta-amyrin as intermediate product); Glycyrrhiza uralensis [Seki 2008]

Cofactors:
- cytochrome P450 monooxygenases (CYPs) require the electrons that are transferred by NADPH-cytochrome P450 reductase (CPR). Plants possess two main CPR classes, class I and class II. CPR classes I and II (EC 1.6.2.4) are responsible for primary and specialized (secondary) metabolism, respectively. CPR-Is are constitutively expressed with lower and more stable expression levels. In contrast, CPR-IIs generally have higher expression levels than CPR-Is, which varies depending on tissues and treatments. Calculation of the Pearson's correlation coefficients (PCCs) values of different CPR classes in combination with CYP families 716A, 72A, and 93E from three legume species, in addition to CYP88D6 from Glycyrrhiza uralensis. CYPs show reference toward a certain CPR class when recombinantly coexpressed in yeast, overview. CYP88D6 from Glycyrrhiza uralensis prefers GuCPR-II (GuCPR2) before GuCPR-I (GuCPR1). Possible iImprovment of triterpenoid production using an engineered yeast. Coexpressing GuCYP88D6 with class II GuCPR in the yeast PSIII strain shows the highest conversion of beta-amyrin into 11-oxo beta-amyrin, as compared to the other CPRs tested; Glycyrrhiza uralensis [Istiandari 2021]
- cytochrome P450; Glycyrrhiza uralensis [Istiandari 2021]
- heme; Glycyrrhiza uralensis [Istiandari 2021]

Metals and ions:
- Fe2+ (in the cytochrome P450 heme); Glycyrrhiza uralensis [Istiandari 2021]

Function:
- metabolism (CYP88D6 is a beta-amyrin 11-oxidase in the glycyrrhizin pathway); Glycyrrhiza uralensis [Seki 2008]
- physiological function (enzyme GuCYP88D6 catalyzes the two-step oxidation at the C-11 position of beta-amyrin to produce 11-oxo beta-amyrin); Glycyrrhiza uralensis [Istiandari 2021]

Source tissue:
- not detected in leaves and stems; Glycyrrhiza uralensis [Seki 2008]
- root; Glycyrrhiza uralensis [Seki 2008]
- stolon; Glycyrrhiza uralensis [Seki 2008]

Cloning:
- expressed in Spodoptera frugiperda 9 (Sf9) insect cells; Glycyrrhiza uralensis [Seki 2008]
- gene CYP88D6, library construction, DNA and amino acid sequence determination and analysis, phylogenetic analysis, recombinant expression in Saccharomyces cerevisiae strains NVSc1 and PSIII; Glycyrrhiza uralensis [Istiandari 2021]

Names used:
- CYP88D6; Glycyrrhiza uralensis [Seki 2008, Istiandari 2021]
- GuCYP88D6; Glycyrrhiza uralensis [Istiandari 2021]

References:
[Seki 2008] Seki, H.; Ohyama, K.; Sawai, S.; Mizutani, M.; Ohnishi, T.; Sudo, H.; Akashi, T.; Aoki, T.; Saito, K.; Muranaka, T. Licorice beta-amyrin 11-oxidase, a cytochrome P450 with a key role in the biosynthesis of the triterpene sweetener glycyrrhizin (2008), Proc. Natl. Acad. Sci. USA, 105, 14204-14209.
[Istiandari 2021] Istiandari, P.; Yasumoto, S.; Srisawat, P.; Tamura, K.; Chikugo, A.; Suzuki, H.; Seki, H.; Fukushima, E.O.; Muranaka, T. Comparative analysis of NADPH-cytochrome P450 reductases from legumes for heterologous production of triterpenoids in transgenic Saccharomyces cerevisiae (2021), Front. Plant Sci., 12, 762546.